Relations of Homo sapiens N-acetyl-L-alanine in Recon X, through Pathway Commons
The pairs below are inferred automatically from reactions and complexes. Any citations are for those, not for the pair itself.

N-acetyl-L-alanine is produced from L-alanine [PMID 9518469, 12459178, 12594532]; acetate [PMID 9518469]; acetyl-CoA(4-) [PMID 12459178, 12594532].
N-acetyl-L-alanine is used to produce L-alanine [PMID 9518469, 12459178, 12594532]; acetate [PMID 9518469]; acetyl-CoA(4-) [PMID 12459178, 12594532].
N-acetyl-L-alanine reacts with coenzyme A(4-) [PMID 12459178, 12594532].